AKT inhibitors in gynecologic oncology: past, present and future
AKT inhibitors in gynecologic oncology: past, present and future. Jinghong Chen, et al. Front Oncol. 2025;15(NA). PMC12310466, F2

The molecular mechanisms of AKT regulation in PI3K/AKT/mTOR pathway

Possible Homo sapiens genes, matched automatically to the figure's text: PTEN, TSC1, TSC2, BAD, RHEB, EIF4E, EIF4B, BAX
Possible Mus musculus genes, matched automatically to the figure's text: Pten, Tsc1, Tsc2, Bad, Rheb, Eif4e, Eif4b, Bax
